Pathway figure: Molecular pathways of SMC-mediated migration and proliferation
Paper: Molecular Mechanisms Underlying Remodeling of Ductus Arteriosus: Looking beyond the Prostaglandin Pathway. Ho-Wei Hsu, et al. Int J Mol Sci. 2021 Mar;22(6):3238. PMC8005123, Figure 2
Text mining of the figure suggests these Homo sapiens genes: GC, CX3CR1, HES1, HES2, HES5

Caption: Molecular pathways of SMC-mediated migration and proliferation. The Notch system, upon secretase-dependent factor cleavage, releases the intracellular domains. The intracellular domains mediate ROS production, calcium influx, and ERK1/2 signaling, and act as transcription factors promoting cell cycle progression. TGF-β-mediated integrin expression increases anchorage to the SMC cytoskeleton and inhibits migration. Fibronectin is only effective when coupled with fibrin and fibrinogen, where the absence of fibrin and fibrinogen inhibits platelet aggregation and leads to a patent ductus. RA = retinoic acid; RAR = retinoic acid receptor; AngII = angiotensin II; AT = angiotensin receptor; MAPK = mitogen-activated protein kinases; ERK = extracellular regulated kinase; JNK = c-Jun N-terminal kinase; ICD = intracellular domain; PGE-HA = prostaglandin-induced hyaluronic acid production; PDGF = platelet-derived growth factor; FN = fibronectin; HA = hyaluronic acid; HES = hairy and enhancer of split; DAPT = N-[N-(3, 5-difluorophenacetyl-L-alanyl)]-S-phenylglycine t-butyl ester; TGFβ = transforming growth factor-beta; ROS = reactive oxygen species; IL = interleukin; NO = nitric oxide; BNP = B-type natriuretic peptide; pGC = particulate guanylyl cyclase; sGC = soluble guanylyl cyclase.
